Reaction: N-Acylsphingosine + phosphocholine = Sphingomyelin + H2O
Not balanced or not checked.

The same reaction in each source database:
- SABIO-RK: H2O + Sphingomyelin = Choline phosphate + N-Acylsphingosine

Names: sphingomyelin phosphodiesterase
EC numbers: 3.1.4.12 (sphingomyelin phosphodiesterase)
Source identifiers: SABIO-RK 2460
MetaNetX MNXR147688
